One subsystem of Plata2010_P_falciparum_iTH366 (BioModels MODEL1007060000), a genome-scale metabolic model of Plasmodium falciparum: 33 reactions and 6 genes.

1. L alanine reversible transport via proton symport
   L Alanine [extraorganism] + H_H [extraorganism] ⇌ L Alanine [cytosol] + H_H [cytosol]
   Genes: (PFF1430c) or (PFL0420w) or (PFL1515c) or (PFB0435c) or (PFE0775c) or (PF11_0334)

2. L-alanine/glutamine reversible exchange
   L Alanine [extraorganism] + L Glutamine [cytosol] ⇌ L Alanine [cytosol] + L Glutamine [extraorganism]
   Genes: (PFF1430c) or (PFL0420w) or (PFL1515c) or (PFB0435c) or (PFE0775c) or (PF11_0334)

3. L-alanine/glycine reversible exchange
   L Alanine [extraorganism] + Glycine_C2H5NO2 [cytosol] ⇌ L Alanine [cytosol] + Glycine_C2H5NO2 [extraorganism]
   Genes: (PFF1430c) or (PFL0420w) or (PFL1515c) or (PFB0435c) or (PFE0775c) or (PF11_0334)

4. CYSGLYexR
   L Cysteine [cytosol] + Glycine_C2H5NO2 [extraorganism] ⇌ L Cysteine [extraorganism] + Glycine_C2H5NO2 [cytosol]
   Genes: (PFF1430c) or (PFL0420w) or (PFL1515c) or (PFB0435c) or (PFE0775c) or (PF11_0334)

5. L-cysteine/L-glutamine reversible exchanger
   L Cysteine [extraorganism] + L Glutamine [cytosol] ⇌ L Cysteine [cytosol] + L Glutamine [extraorganism]
   Genes: (PFF1430c) or (PFL0420w) or (PFL1515c) or (PFB0435c) or (PFE0775c) or (PF11_0334)

6. L cysteine reversible transport via proton symport
   L Cysteine [extraorganism] + H_H [extraorganism] ⇌ L Cysteine [cytosol] + H_H [cytosol]
   Genes: (PFF1430c) or (PFL0420w) or (PFL1515c) or (PFB0435c) or (PFE0775c) or (PF11_0334)

7. L arganine reversible transport via proton symport
   L Arginine [extraorganism] + H_H [extraorganism] ⇌ L Arginine [cytosol] + H_H [cytosol]
   Genes: (PFF1430c) or (PFL0420w) or (PFL1515c) or (PFB0435c) or (PFE0775c) or (PF11_0334)

8. L asparagine reversible transport via proton symport
   L Asparagine [extraorganism] + H_H [extraorganism] ⇌ L Asparagine [cytosol] + H_H [cytosol]
   Genes: (PFF1430c) or (PFL0420w) or (PFL1515c) or (PFB0435c) or (PFE0775c) or (PF11_0334)

9. L aspartate reversible transport via proton symport
   L Aspartate [extraorganism] + H_H [extraorganism] ⇌ L Aspartate [cytosol] + H_H [cytosol]
   Genes: (PFF1430c) or (PFL0420w) or (PFL1515c) or (PFB0435c) or (PFE0775c) or (PF11_0334)

10. L glutamine reversible transport via proton symport
   L Glutamine [extraorganism] + H_H [extraorganism] ⇌ L Glutamine [cytosol] + H_H [cytosol]
   Genes: (PFF1430c) or (PFL0420w) or (PFL1515c) or (PFB0435c) or (PFE0775c) or (PF11_0334)

11. L-Serine/Glutamine reversible exchange
   L Glutamine [cytosol] + L Serine [extraorganism] ⇌ L Glutamine [extraorganism] + L Serine [cytosol]
   Genes: (PFF1430c) or (PFL0420w) or (PFL1515c) or (PFB0435c) or (PFE0775c) or (PF11_0334)

12. L-threonine/glycine reversible exchange
   L Glutamine [cytosol] + L Threonine [extraorganism] ⇌ L Glutamine [extraorganism] + L Threonine [cytosol]
   Genes: (PFF1430c) or (PFL0420w) or (PFL1515c) or (PFB0435c) or (PFE0775c) or (PF11_0334)

13. L-threonine/glycine reversible exchange
   Glycine_C2H5NO2 [cytosol] + L Threonine [extraorganism] ⇌ Glycine_C2H5NO2 [extraorganism] + L Threonine [cytosol]
   Genes: (PFF1430c) or (PFL0420w) or (PFL1515c) or (PFB0435c) or (PFE0775c) or (PF11_0334)

14. Glycine reversible transport via proton symport
   Glycine_C2H5NO2 [extraorganism] + H_H [extraorganism] ⇌ Glycine_C2H5NO2 [cytosol] + H_H [cytosol]
   Genes: (PFF1430c) or (PFL0420w) or (PFL1515c) or (PFB0435c) or (PFE0775c) or (PF11_0334)

15. L-Serine/Glycine reversible exchange
   Glycine_C2H5NO2 [cytosol] + L Serine [extraorganism] ⇌ Glycine_C2H5NO2 [extraorganism] + L Serine [cytosol]
   Genes: (PFF1430c) or (PFL0420w) or (PFL1515c) or (PFB0435c) or (PFE0775c) or (PF11_0334)

16. L-cystine/glycine exchanger (cystine in)
   L-Cystine_C6H12N2O4S2 [extraorganism] + L Serine [cytosol] → L-Cystine_C6H12N2O4S2 [cytosol] + L Serine [extraorganism]
   Genes: (PFF1430c) or (PFL0420w) or (PFL1515c) or (PFB0435c) or (PFE0775c) or (PF11_0334)

17. L serine reversible transport via proton symport
   H_H [extraorganism] + L Serine [extraorganism] ⇌ H_H [cytosol] + L Serine [cytosol]
   Genes: (PFF1430c) or (PFL0420w) or (PFL1515c) or (PFB0435c) or (PFE0775c) or (PF11_0334)

18. L glutamate transport via proton symport  reversible
   L Glutamate [extraorganism] + H_H [extraorganism] ⇌ L Glutamate [cytosol] + H_H [cytosol]
   Genes: (PFF1430c) or (PFL0420w) or (PFL1515c) or (PFB0435c) or (PFE0775c) or (PF11_0334)

19. L-cystine/L-glutamate exchanger
   L-Cystine_C6H12N2O4S2 [extraorganism] + L Glutamate [cytosol] → L-Cystine_C6H12N2O4S2 [cytosol] + L Glutamate [extraorganism]
   Genes: (PFF1430c) or (PFL0420w) or (PFL1515c) or (PFB0435c) or (PFE0775c) or (PF11_0334)

20. L histidine reversible transport via proton symport
   H_H [extraorganism] + L Histidine [extraorganism] ⇌ H_H [cytosol] + L Histidine [cytosol]
   Genes: (PFF1430c) or (PFL0420w) or (PFL1515c) or (PFB0435c) or (PFE0775c) or (PF11_0334)

21. L isoleucine reversible transport via proton symport
   H_H [extraorganism] + L Isoleucine [extraorganism] ⇌ H_H [cytosol] + L Isoleucine [cytosol]
   Genes: (PFF1430c) or (PFL0420w) or (PFL1515c) or (PFB0435c) or (PFE0775c) or (PF11_0334)

22. L leucine reversible transport via proton symport
   H_H [extraorganism] + L Leucine [extraorganism] ⇌ H_H [cytosol] + L Leucine [cytosol]
   Genes: (PFF1430c) or (PFL0420w) or (PFL1515c) or (PFB0435c) or (PFE0775c) or (PF11_0334)

23. L lysine reversible transport via proton symport
   H_H [extraorganism] + L Lysine [extraorganism] ⇌ H_H [cytosol] + L Lysine [cytosol]
   Genes: (PFF1430c) or (PFL0420w) or (PFL1515c) or (PFB0435c) or (PFE0775c) or (PF11_0334)

24. L methionine reversible transport via proton symport
   H_H [extraorganism] + L Methionine [extraorganism] ⇌ H_H [cytosol] + L Methionine [cytosol]
   Genes: (PFF1430c) or (PFL0420w) or (PFL1515c) or (PFB0435c) or (PFE0775c) or (PF11_0334)

25. L phenylalanine reversible transport via proton symport
   H_H [extraorganism] + L Phenylalanine [extraorganism] ⇌ H_H [cytosol] + L Phenylalanine [cytosol]
   Genes: (PFF1430c) or (PFL0420w) or (PFL1515c) or (PFB0435c) or (PFE0775c) or (PF11_0334)

26. L proline reversible transport via proton symport
   H_H [extraorganism] + L Proline [extraorganism] ⇌ H_H [cytosol] + L Proline [cytosol]
   Genes: (PFF1430c) or (PFL0420w) or (PFL1515c) or (PFB0435c) or (PFE0775c) or (PF11_0334)

27. L threonine reversible transport via proton symport
   H_H [extraorganism] + L Threonine [extraorganism] ⇌ H_H [cytosol] + L Threonine [cytosol]
   Genes: (PFF1430c) or (PFL0420w) or (PFL1515c) or (PFB0435c) or (PFE0775c) or (PF11_0334)

28. L tryptophan reversible transport via proton symport
   H_H [extraorganism] + L Tryptophan [extraorganism] ⇌ H_H [cytosol] + L Tryptophan [cytosol]
   Genes: (PFF1430c) or (PFL0420w) or (PFL1515c) or (PFB0435c) or (PFE0775c) or (PF11_0334)

29. L tyrosine reversible transport via proton symport
   H_H [extraorganism] + L Tyrosine [extraorganism] ⇌ H_H [cytosol] + L Tyrosine [cytosol]
   Genes: (PFF1430c) or (PFL0420w) or (PFL1515c) or (PFB0435c) or (PFE0775c) or (PF11_0334)

30. L valine reversible transport via proton symport
   H_H [extraorganism] + L Valine [extraorganism] ⇌ H_H [cytosol] + L Valine [cytosol]
   Genes: (PFF1430c) or (PFL0420w) or (PFL1515c) or (PFB0435c) or (PFE0775c) or (PF11_0334)

31. Arginine/Lysine exchanger (Arg in)
   L Arginine [extraorganism] + L Lysine [cytosol] → L Arginine [cytosol] + L Lysine [extraorganism]
   Genes: (PFF1430c) or (PFL0420w) or (PFL1515c) or (PFB0435c) or (PFE0775c) or (PF11_0334)

32. Methionine/Leucine exchange (Met in)
   L Leucine [cytosol] + L Methionine [extraorganism] → L Leucine [extraorganism] + L Methionine [cytosol]
   Genes: (PFF1430c) or (PFL0420w) or (PFL1515c) or (PFB0435c) or (PFE0775c) or (PF11_0334)

33. S adenosyl L methionine transport in via proton symport
   S Adenosyl L methionine [extraorganism] + H_H [extraorganism] → S Adenosyl L methionine [cytosol] + H_H [cytosol]
   Genes: (PFF1430c) or (PFL0420w) or (PFL1515c) or (PFB0435c) or (PFE0775c) or (PF11_0334)

Genes: PFF1430c, PFL0420w, PFL1515c, PFB0435c, PFE0775c, PF11_0334

Subsystem: Transport aa